Compound: alpha-D-Mannoside
KEGG compound C02603

Properties
* Formula: C6H11O6R

Cross-references
* PubChem: 5590
* ChEBI: 27535
